Oxaliplatin (part 10 of 10)
Rattus norvegicus, Comparative Toxicogenomics Database, MeSH D000077150

- [Oxaliplatin co-treated with Topotecan] results in increased expression of TRIB3 mRNA (PMID 25729387)
- [Oxaliplatin co-treated with Topotecan] results in increased expression of TRIL mRNA (PMID 25729387)
- [Oxaliplatin co-treated with Topotecan] results in decreased expression of TRIM24 mRNA (PMID 25729387)
- [Oxaliplatin co-treated with Topotecan] results in increased expression of TRIM26 mRNA (PMID 25729387)
- [Oxaliplatin co-treated with Topotecan] results in decreased expression of TRIM33 mRNA (PMID 25729387)
- [Oxaliplatin co-treated with Topotecan] results in decreased expression of TRIM37 mRNA (PMID 25729387)
- [Oxaliplatin co-treated with Topotecan] results in decreased expression of TRIM59 mRNA (PMID 25729387)
- [Oxaliplatin co-treated with Topotecan] results in increased expression of TRIM6 mRNA (PMID 25729387)
- [Oxaliplatin co-treated with Topotecan] affects the expression of TRIO mRNA (PMID 25729387)
- [Oxaliplatin co-treated with Topotecan] results in decreased expression of TRIP12 mRNA (PMID 25729387)
- [Oxaliplatin co-treated with Topotecan] results in decreased expression of TRIP13 mRNA (PMID 25729387)
- [Oxaliplatin co-treated with Topotecan] results in increased expression of TRIP6 mRNA (PMID 25729387)
- [Oxaliplatin co-treated with Topotecan] results in decreased expression of TRMO mRNA (PMID 25729387)
- [Oxaliplatin co-treated with Topotecan] results in decreased expression of TROAP mRNA (PMID 25729387)
- [Oxaliplatin co-treated with Topotecan] results in decreased expression of TRPC2 mRNA (PMID 25729387)
- [Oxaliplatin co-treated with Topotecan] results in increased expression of TRPC6 mRNA (PMID 25729387)
- [Oxaliplatin co-treated with Topotecan] results in increased expression of TRPV2 mRNA (PMID 25729387)
- [Oxaliplatin co-treated with Topotecan] results in increased expression of TSC22D1 mRNA (PMID 25729387)
- [Oxaliplatin co-treated with Topotecan] results in increased expression of TSC22D3 mRNA (PMID 25729387)
- [Oxaliplatin co-treated with Topotecan] results in increased expression of TSPAN12 mRNA (PMID 25729387)
- [Oxaliplatin co-treated with Topotecan] results in decreased expression of TSPAN33 mRNA (PMID 25729387)
- [Oxaliplatin co-treated with Topotecan] results in increased expression of TSPAN4 mRNA (PMID 25729387)
- [Oxaliplatin co-treated with Topotecan] results in decreased expression of TSPAN5 mRNA (PMID 25729387)
- [Oxaliplatin co-treated with Topotecan] results in increased expression of TSPAN6 mRNA (PMID 25729387)
- [Oxaliplatin co-treated with Topotecan] results in decreased expression of TTC27 mRNA (PMID 25729387)
- [Oxaliplatin co-treated with Topotecan] results in increased expression of TTC28 mRNA (PMID 25729387)
- [Oxaliplatin co-treated with Topotecan] results in decreased expression of TTC32 mRNA (PMID 25729387)
- [Oxaliplatin co-treated with Topotecan] results in decreased expression of TTF2 mRNA (PMID 25729387)
- [Oxaliplatin co-treated with Topotecan] results in decreased expression of TTI1 mRNA (PMID 25729387)
- [Oxaliplatin co-treated with Topotecan] results in decreased expression of TTK mRNA (PMID 25729387)
- [Oxaliplatin co-treated with Topotecan] results in increased expression of TUBB2A mRNA (PMID 25729387)
- [Oxaliplatin co-treated with Topotecan] results in increased expression of TUBB2B mRNA (PMID 25729387)
- [Oxaliplatin co-treated with Topotecan] results in decreased expression of TUBB4B mRNA (PMID 25729387)
- [Oxaliplatin co-treated with Topotecan] results in decreased expression of TUBB5 mRNA (PMID 25729387)
- [Oxaliplatin co-treated with Topotecan] results in increased expression of TUBB6 mRNA (PMID 25729387)
- [Oxaliplatin co-treated with Topotecan] results in decreased expression of TUBE1 mRNA (PMID 25729387)
- [Oxaliplatin co-treated with Topotecan] results in decreased expression of TUBG1 mRNA (PMID 25729387)
- [Oxaliplatin co-treated with Topotecan] results in decreased expression of TUBGCP2 mRNA (PMID 25729387)
- [Oxaliplatin co-treated with Topotecan] results in decreased expression of TUBGCP3 mRNA (PMID 25729387)
- [Oxaliplatin co-treated with Topotecan] results in increased expression of TULP3 mRNA (PMID 25729387)
- [Oxaliplatin co-treated with Topotecan] results in decreased expression of TUSC2 mRNA (PMID 25729387)
- [Oxaliplatin co-treated with Topotecan] results in decreased expression of TUT4 mRNA (PMID 25729387)
- [Oxaliplatin co-treated with Topotecan] results in increased expression of TWIST1 mRNA (PMID 25729387)
- [Oxaliplatin co-treated with Topotecan] results in increased expression of TXK mRNA (PMID 25729387)
- [Oxaliplatin co-treated with Topotecan] results in decreased expression of TYMS mRNA (PMID 25729387)
- [Oxaliplatin co-treated with Topotecan] results in increased expression of TYRO3 mRNA (PMID 25729387)
- [Oxaliplatin co-treated with Topotecan] results in decreased expression of TYW1 mRNA (PMID 25729387)
- [Oxaliplatin co-treated with Topotecan] results in decreased expression of U2AF1 mRNA (PMID 25729387)
- [Oxaliplatin co-treated with Topotecan] results in increased expression of UACA mRNA (PMID 25729387)
- [Oxaliplatin co-treated with Topotecan] results in increased expression of UBA7 mRNA (PMID 25729387)
- [Oxaliplatin co-treated with Topotecan] results in decreased expression of UBAC1 mRNA (PMID 25729387)
- [Oxaliplatin co-treated with Topotecan] results in increased expression of UBASH3B mRNA (PMID 25729387)
- [Oxaliplatin co-treated with Topotecan] results in increased expression of UBD mRNA (PMID 25729387)
- [Oxaliplatin co-treated with Topotecan] results in decreased expression of UBE2C mRNA (PMID 25729387)
- [Oxaliplatin co-treated with Topotecan] results in decreased expression of UBE2E2 mRNA (PMID 25729387)
- [Oxaliplatin co-treated with Topotecan] results in decreased expression of UBE2G1 mRNA (PMID 25729387)
- [Oxaliplatin co-treated with Topotecan] results in decreased expression of UBE2S mRNA (PMID 25729387)
- [Oxaliplatin co-treated with Topotecan] results in decreased expression of UBE2T mRNA (PMID 25729387)
- [Oxaliplatin co-treated with Topotecan] results in decreased expression of UBE3A mRNA (PMID 25729387)
- [Oxaliplatin co-treated with Topotecan] results in decreased expression of UBR1 mRNA (PMID 25729387)
- [Oxaliplatin co-treated with Topotecan] results in decreased expression of UBR2 mRNA (PMID 25729387)
- [Oxaliplatin co-treated with Topotecan] results in decreased expression of UBXN11 mRNA (PMID 25729387)
- [Oxaliplatin co-treated with Topotecan] results in decreased expression of UCHL5 mRNA (PMID 25729387)
- [Oxaliplatin co-treated with Topotecan] results in increased expression of UGDH mRNA (PMID 25729387)
- [Oxaliplatin co-treated with Topotecan] results in decreased expression of UHRF1 mRNA (PMID 25729387)
- [Oxaliplatin co-treated with Topotecan] results in increased expression of UNC5B mRNA (PMID 25729387)
- [Oxaliplatin co-treated with Topotecan] results in decreased expression of UNC5CL mRNA (PMID 25729387)
- [Oxaliplatin co-treated with Topotecan] results in increased expression of UPP1 mRNA (PMID 25729387)
- [Oxaliplatin co-treated with Topotecan] results in decreased expression of UQCC1 mRNA (PMID 25729387)
- [Oxaliplatin co-treated with Topotecan] results in decreased expression of URI1 mRNA (PMID 25729387)
- [Oxaliplatin co-treated with Topotecan] results in decreased expression of UROD mRNA (PMID 25729387)
- [Oxaliplatin co-treated with Topotecan] results in decreased expression of UROS mRNA (PMID 25729387)
- [Oxaliplatin co-treated with Topotecan] results in decreased expression of USP1 mRNA (PMID 25729387)
- [Oxaliplatin co-treated with Topotecan] results in decreased expression of USP10 mRNA (PMID 25729387)
- [Oxaliplatin co-treated with Topotecan] results in decreased expression of USP15 mRNA (PMID 25729387)
- [Oxaliplatin co-treated with Topotecan] results in increased expression of USP18 mRNA (PMID 25729387)
- [Oxaliplatin co-treated with Topotecan] results in decreased expression of USP24 mRNA (PMID 25729387)
- [Oxaliplatin co-treated with Topotecan] results in decreased expression of USP3 mRNA (PMID 25729387)
- [Oxaliplatin co-treated with Topotecan] results in decreased expression of USP30 mRNA (PMID 25729387)
- [Oxaliplatin co-treated with Topotecan] results in decreased expression of USP32 mRNA (PMID 25729387)
- [Oxaliplatin co-treated with Topotecan] results in decreased expression of USP34 mRNA (PMID 25729387)
- [Oxaliplatin co-treated with Topotecan] results in decreased expression of USP38 mRNA (PMID 25729387)
- [Oxaliplatin co-treated with Topotecan] results in decreased expression of USP46 mRNA (PMID 25729387)
- [Oxaliplatin co-treated with Topotecan] results in decreased expression of USP6NL mRNA (PMID 25729387)
- [Oxaliplatin co-treated with Topotecan] results in decreased expression of USP7 mRNA (PMID 25729387)
- [Oxaliplatin co-treated with Topotecan] results in decreased expression of USP9X mRNA (PMID 25729387)
- [Oxaliplatin co-treated with Topotecan] results in decreased expression of UTP20 mRNA (PMID 25729387)
- [Oxaliplatin co-treated with Topotecan] results in increased expression of VANGL1 mRNA (PMID 25729387)
- [Oxaliplatin co-treated with Topotecan] results in increased expression of VASN mRNA (PMID 25729387)
- [Oxaliplatin co-treated with Topotecan] results in decreased expression of VAV2 mRNA (PMID 25729387)
- [Oxaliplatin co-treated with Topotecan] results in decreased expression of VAV3 mRNA (PMID 25729387)
- [Oxaliplatin co-treated with Topotecan] results in increased expression of VCAM1 mRNA (PMID 25729387)
- [Oxaliplatin co-treated with Topotecan] results in decreased expression of VCAN mRNA (PMID 25729387)
- [Oxaliplatin co-treated with Topotecan] results in decreased expression of VDAC1 mRNA (PMID 25729387)
- [Oxaliplatin co-treated with Topotecan] results in decreased expression of VEGFC mRNA (PMID 25729387)
- [Oxaliplatin co-treated with Topotecan] results in increased expression of VLDLR mRNA (PMID 25729387)
- [Oxaliplatin co-treated with Topotecan] results in increased expression of VMP1 mRNA (PMID 25729387)
- [Oxaliplatin co-treated with Topotecan] results in increased expression of VOF16 mRNA (PMID 25729387)
- [Oxaliplatin co-treated with Topotecan] results in decreased expression of VOPP1 mRNA (PMID 25729387)
- [Oxaliplatin co-treated with Topotecan] results in decreased expression of VPS13B mRNA (PMID 25729387)
- [Oxaliplatin co-treated with Topotecan] results in decreased expression of VPS13C mRNA (PMID 25729387)
- [Oxaliplatin co-treated with Topotecan] results in decreased expression of VPS50 mRNA (PMID 25729387)
- [Oxaliplatin co-treated with Topotecan] results in decreased expression of VRK1 mRNA (PMID 25729387)
- [Oxaliplatin co-treated with Topotecan] results in increased expression of VSTM4 mRNA (PMID 25729387)
- [Oxaliplatin co-treated with Topotecan] results in decreased expression of VTI1A mRNA (PMID 25729387)
- [Oxaliplatin co-treated with Topotecan] results in decreased expression of WAC mRNA (PMID 25729387)
- [Oxaliplatin co-treated with Topotecan] results in decreased expression of WAPL mRNA (PMID 25729387)
- [Oxaliplatin co-treated with Topotecan] results in decreased expression of WDFY3 mRNA (PMID 25729387)
- [Oxaliplatin co-treated with Topotecan] results in decreased expression of WDFY4 mRNA (PMID 25729387)
- [Oxaliplatin co-treated with Topotecan] results in decreased expression of WDHD1 mRNA (PMID 25729387)
- [Oxaliplatin co-treated with Topotecan] results in decreased expression of WDR26 mRNA (PMID 25729387)
- [Oxaliplatin co-treated with Topotecan] results in decreased expression of WDR33 mRNA (PMID 25729387)
- [Oxaliplatin co-treated with Topotecan] results in decreased expression of WDR36 mRNA (PMID 25729387)
- [Oxaliplatin co-treated with Topotecan] results in decreased expression of WDR44 mRNA (PMID 25729387)
- [Oxaliplatin co-treated with Topotecan] results in decreased expression of WDR70 mRNA (PMID 25729387)
- [Oxaliplatin co-treated with Topotecan] results in decreased expression of WDR90 mRNA (PMID 25729387)
- [Oxaliplatin co-treated with Topotecan] results in decreased expression of WEE1 mRNA (PMID 25729387)
- [Oxaliplatin co-treated with Topotecan] results in increased expression of WIF1 mRNA (PMID 25729387)
- [Oxaliplatin co-treated with Topotecan] results in decreased expression of WIPF1 mRNA (PMID 25729387)
- [Oxaliplatin co-treated with Topotecan] results in increased expression of WLS mRNA (PMID 25729387)
- [Oxaliplatin co-treated with Topotecan] results in decreased expression of WNT2 mRNA (PMID 25729387)
- [Topotecan co-treated with Oxaliplatin] results in decreased expression of WNT2 mRNA (PMID 25729387)
- [Oxaliplatin co-treated with Topotecan] results in decreased expression of WSCD1 mRNA (PMID 25729387)
- [Oxaliplatin co-treated with Topotecan] results in decreased expression of WWP1 mRNA (PMID 25729387)
- [Oxaliplatin co-treated with Topotecan] results in increased expression of XCL1 mRNA (PMID 25729387)
- [Oxaliplatin co-treated with Topotecan] results in decreased expression of XK mRNA (PMID 25729387)
- [Oxaliplatin co-treated with Topotecan] results in decreased expression of XPO1 mRNA (PMID 25729387)
- [Oxaliplatin co-treated with Topotecan] results in decreased expression of XPO4 mRNA (PMID 25729387)
- [Oxaliplatin co-treated with Topotecan] results in decreased expression of XPO7 mRNA (PMID 25729387)
- [Oxaliplatin co-treated with Topotecan] results in decreased expression of XPR1 mRNA (PMID 25729387)
- [Oxaliplatin co-treated with Topotecan] results in decreased expression of XRCC2 mRNA (PMID 25729387)
- [Oxaliplatin co-treated with Topotecan] results in decreased expression of XRCC4 mRNA (PMID 25729387)
- [Oxaliplatin co-treated with Topotecan] results in decreased expression of XRCC6 mRNA (PMID 25729387)
- [Oxaliplatin co-treated with Topotecan] results in decreased expression of YAF2 mRNA (PMID 25729387)
- [Oxaliplatin co-treated with Topotecan] results in decreased expression of YPEL4 mRNA (PMID 25729387)
- [Oxaliplatin co-treated with Topotecan] results in increased expression of ZAP70 mRNA (PMID 25729387)
- [Oxaliplatin co-treated with Topotecan] results in decreased expression of ZBED4 mRNA (PMID 25729387)
- [Oxaliplatin co-treated with Topotecan] results in increased expression of ZBP1 mRNA (PMID 25729387)
- [Oxaliplatin co-treated with Topotecan] results in decreased expression of ZBTB14 mRNA (PMID 25729387)
- [Oxaliplatin co-treated with Topotecan] results in increased expression of ZC2HC1A mRNA (PMID 25729387)
- [Oxaliplatin co-treated with Topotecan] results in decreased expression of ZCCHC7 mRNA (PMID 25729387)
- [Oxaliplatin co-treated with Topotecan] results in decreased expression of ZDHHC14 mRNA (PMID 25729387)
- [Oxaliplatin co-treated with Topotecan] results in decreased expression of ZEB2 mRNA (PMID 25729387)
- [Oxaliplatin co-treated with Topotecan] results in increased expression of ZFAND2A mRNA (PMID 25729387)
- [Oxaliplatin co-treated with Topotecan] results in decreased expression of ZFHX3 mRNA (PMID 25729387)
- [Oxaliplatin co-treated with Topotecan] results in increased expression of ZFHX4 mRNA (PMID 25729387)
- [Oxaliplatin co-treated with Topotecan] results in decreased expression of ZFP148 mRNA (PMID 25729387)
- [Oxaliplatin co-treated with Topotecan] results in decreased expression of ZFP180 mRNA (PMID 25729387)
- [Oxaliplatin co-treated with Topotecan] results in decreased expression of ZFP277 mRNA (PMID 25729387)
- [Oxaliplatin co-treated with Topotecan] results in decreased expression of ZFP280D mRNA (PMID 25729387)
- [Oxaliplatin co-treated with Topotecan] results in increased expression of ZFP36 mRNA (PMID 25729387)
- [Oxaliplatin co-treated with Topotecan] results in decreased expression of ZFP367 mRNA (PMID 25729387)
- [Oxaliplatin co-treated with Topotecan] results in increased expression of ZFP36L1 mRNA (PMID 25729387)
- [Oxaliplatin co-treated with Topotecan] results in decreased expression of ZFP407 mRNA (PMID 25729387)
- [Oxaliplatin co-treated with Topotecan] affects the expression of ZFP423 mRNA (PMID 25729387)
- [Oxaliplatin co-treated with Topotecan] results in decreased expression of ZFP638 mRNA (PMID 25729387)
- [Oxaliplatin co-treated with Topotecan] results in decreased expression of ZFYVE21 mRNA (PMID 25729387)
- [Oxaliplatin co-treated with Topotecan] results in decreased expression of ZFYVE26 mRNA (PMID 25729387)
- [Oxaliplatin co-treated with Topotecan] results in decreased expression of ZMIZ1 mRNA (PMID 25729387)
- [Oxaliplatin co-treated with Topotecan] results in decreased expression of ZMYM2 mRNA (PMID 25729387)
- [Oxaliplatin co-treated with Topotecan] results in decreased expression of ZMYM4 mRNA (PMID 25729387)
- [Oxaliplatin co-treated with Topotecan] results in decreased expression of ZMYND8 mRNA (PMID 25729387)
- [Oxaliplatin co-treated with Topotecan] results in decreased expression of ZNF292 mRNA (PMID 25729387)
- [Oxaliplatin co-treated with Topotecan] results in increased expression of ZNF503 mRNA (PMID 25729387)
- [Oxaliplatin co-treated with Topotecan] affects the expression of ZNF521 mRNA (PMID 25729387)
- [Oxaliplatin co-treated with Topotecan] results in decreased expression of ZNF644 mRNA (PMID 25729387)
- [Oxaliplatin co-treated with Topotecan] results in increased expression of ZNF688 mRNA (PMID 25729387)
- [Oxaliplatin co-treated with Topotecan] results in decreased expression of ZNF710 mRNA (PMID 25729387)
- [Oxaliplatin co-treated with Topotecan] results in decreased expression of ZRANB2 mRNA (PMID 25729387)
- [Oxaliplatin co-treated with Topotecan] results in decreased expression of ZWILCH mRNA (PMID 25729387)
- [Oxaliplatin co-treated with Topotecan] results in decreased expression of ZZZ3 mRNA (PMID 25729387)

Effects on cell and tissue processes:
- naringin inhibits the reaction [Oxaliplatin results in increased alkaline phosphatase activity], in Serum (PMID 38037725)
- Oxaliplatin results in increased alkaline phosphatase activity, in Serum (PMID 38037725)
- Oxaliplatin results in increased astrocyte cell migration, in Spinal Cord (PMID 36184831)
- [Oxaliplatin results in increased astrocyte cell migration] which results in increased expression of GFAP protein, in Spinal Cord (PMID 36184831)
- CREB1 protein affects the reaction [[Oxaliplatin results in increased sensory perception of cold stimulus] which results in increased behavioral response to pain], in Foot (PMID 37453670)
- Emodin inhibits the reaction [Oxaliplatin results in increased behavioral response to pain], in Foot (PMID 36184831)
- Oxaliplatin results in increased behavioral response to pain, in Foot (PMID 30254294, 36184831)
- [Oxaliplatin results in increased sensory perception of cold stimulus] which results in increased behavioral response to pain, in Foot (PMID 37453670)
- Plant Extracts inhibits the reaction [Oxaliplatin results in increased behavioral response to pain], in Foot (PMID 30254294)
- U 0126 inhibits the reaction [[Oxaliplatin results in increased sensory perception of cold stimulus] which results in increased behavioral response to pain], in Foot (PMID 37453670)
- Oxaliplatin results in increased cell population proliferation, in Spinal Cord, Astrocytes (PMID 30254294)
- Plant Extracts inhibits the reaction [Oxaliplatin results in increased cell population proliferation], in Spinal Cord, Astrocytes (PMID 30254294)
- Oxaliplatin results in decreased cellular metabolic process, in Ganglia, Spinal, Neurons, Cells, Cultured (PMID 34252480)
- tetrahydropalmatine inhibits the reaction [Oxaliplatin results in decreased cellular metabolic process], in Ganglia, Spinal, Neurons, Cells, Cultured (PMID 34252480)
- naringin inhibits the reaction [[Oxaliplatin affects creatinine metabolic process] which results in increased abundance of Creatinine], in Serum (PMID 38037725)
- Oxaliplatin affects creatinine metabolic process, in Serum (PMID 38037725)
- [Oxaliplatin affects creatinine metabolic process] which results in increased abundance of Creatinine, in Serum (PMID 38037725)
- CREB1 protein affects the reaction [Oxaliplatin results in increased detection of mechanical stimulus involved in sensory perception of pain], in Foot (PMID 37453670)
- Emodin inhibits the reaction [Oxaliplatin results in increased detection of mechanical stimulus involved in sensory perception of pain], in Foot (PMID 36184831)
- Oxaliplatin results in increased detection of mechanical stimulus involved in sensory perception of pain, in Foot (PMID 36184831, 37453670)
- RAF1 protein affects the reaction [Oxaliplatin results in increased detection of mechanical stimulus involved in sensory perception of pain], in Foot (PMID 37453670)
- U 0126 inhibits the reaction [Oxaliplatin results in increased detection of mechanical stimulus involved in sensory perception of pain], in Foot (PMID 37453670)
- naringin inhibits the reaction [[Oxaliplatin results in increased detection of oxidative stress] which results in decreased abundance of Glutathione], in Kidney (PMID 38037725)
- naringin inhibits the reaction [[Oxaliplatin results in increased detection of oxidative stress] which results in decreased abundance of Glutathione], in Liver (PMID 38037725)
- naringin inhibits the reaction [[Oxaliplatin results in increased detection of oxidative stress] which results in decreased activity of CAT protein], in Kidney (PMID 38037725)
- naringin inhibits the reaction [[Oxaliplatin results in increased detection of oxidative stress] which results in decreased activity of CAT protein], in Liver (PMID 38037725)
- naringin inhibits the reaction [[Oxaliplatin results in increased detection of oxidative stress] which results in increased abundance of Malondialdehyde], in Kidney (PMID 38037725)
- naringin inhibits the reaction [[Oxaliplatin results in increased detection of oxidative stress] which results in increased abundance of Malondialdehyde], in Liver (PMID 38037725)
- Oxaliplatin results in increased detection of oxidative stress, in Kidney (PMID 38037725)
- Oxaliplatin results in increased detection of oxidative stress, in Liver (PMID 38037725)
- [Oxaliplatin results in increased detection of oxidative stress] which results in decreased abundance of Glutathione, in Kidney (PMID 38037725)
- [Oxaliplatin results in increased detection of oxidative stress] which results in decreased abundance of Glutathione, in Liver (PMID 38037725)
- [Oxaliplatin results in increased detection of oxidative stress] which results in decreased activity of CAT protein, in Kidney (PMID 38037725)
- [Oxaliplatin results in increased detection of oxidative stress] which results in decreased activity of CAT protein, in Liver (PMID 38037725)
- [Oxaliplatin results in increased detection of oxidative stress] which results in increased abundance of Malondialdehyde, in Kidney (PMID 38037725)
- [Oxaliplatin results in increased detection of oxidative stress] which results in increased abundance of Malondialdehyde, in Liver (PMID 38037725)
- Oxaliplatin affects glutamate secretion, neurotransmission, in Cerebral Cortex, Synaptosomes (PMID 26071109)
- Lycopene inhibits the reaction [[Oxaliplatin affects glutathione metabolic process] which results in decreased abundance of Glutathione], in Brain (PMID 32544411)
- Oxaliplatin affects glutathione metabolic process, in Brain (PMID 32544411)
- [Oxaliplatin affects glutathione metabolic process] which results in decreased abundance of Glutathione, in Brain (PMID 32544411)
- Lycopene inhibits the reaction [Oxaliplatin results in decreased glutathione peroxidase activity], in Brain (PMID 32544411)
- naringin inhibits the reaction [Oxaliplatin results in decreased glutathione peroxidase activity], in Kidney (PMID 38037725)
- naringin inhibits the reaction [Oxaliplatin results in decreased glutathione peroxidase activity], in Liver (PMID 38037725)
- Oxaliplatin results in decreased glutathione peroxidase activity, in Brain (PMID 32544411)
- Oxaliplatin results in decreased glutathione peroxidase activity, in Kidney (PMID 38037725)
- Oxaliplatin results in decreased glutathione peroxidase activity, in Liver (PMID 38037725)
- [tetrahydropalmatine results in decreased import into cell] which results in decreased import of Oxaliplatin, in Ganglia, Spinal, Neurons, Cells, Cultured (PMID 34252480)
- [tetrahydropalmatine results in decreased import into cell] which results in decreased import of Oxaliplatin, in Ganglia, Spinal, Neurons, Cells, Cultured, Mitochondria (PMID 34252480)
- Oxaliplatin results in increased inflammatory response, in Spinal Cord (PMID 36184831)
- naringin inhibits the reaction [Oxaliplatin results in increased L-aspartate:2-oxoglutarate aminotransferase activity], in Serum (PMID 38037725)
- Oxaliplatin results in increased L-aspartate:2-oxoglutarate aminotransferase activity, in Serum (PMID 38037725)
- Lycopene inhibits the reaction [[Oxaliplatin affects lipid catabolic process] which results in increased abundance of Malondialdehyde], in Brain (PMID 32544411)
- Oxaliplatin affects lipid catabolic process, in Brain (PMID 32544411)
- [Oxaliplatin affects lipid catabolic process] which results in increased abundance of Malondialdehyde, in Brain (PMID 32544411)
- Oxaliplatin results in increased lipid catabolic process, in Cerebral Cortex, Astrocytes, Cells, Cultured (PMID 30254294)
- Plant Extracts inhibits the reaction [Oxaliplatin results in increased lipid catabolic process], in Cerebral Cortex, Astrocytes, Cells, Cultured (PMID 30254294)
- Oxaliplatin results in increased negative regulation of cell size, in Ganglia, Spinal, Neurons (PMID 23556474)
- [Oxaliplatin co-treated with SLC31A1 protein] results in increased positive regulation of cell death, in HEK293 Cells (PMID 23123662)
- Oxaliplatin results in increased positive regulation of cell death, in Ganglia, Spinal, Neurons, Cells, Cultured (PMID 23123662, 31978392)
- Oxaliplatin results in increased response to cold, in Foot (PMID 34252480)
- tetrahydropalmatine inhibits the reaction [Oxaliplatin results in increased response to cold], in Foot (PMID 34252480)
- brilliant blue inhibits the reaction [Oxaliplatin results in increased response to pain], in Foot (PMID 26071109)
- coomassie Brilliant Blue inhibits the reaction [Oxaliplatin results in increased response to pain], in Foot (PMID 26071109)
- Oxaliplatin results in increased response to pain, in Foot (PMID 26071109)
- Oxaliplatin results in increased sensory perception of cold stimulus, in Foot (PMID 37453670)
- Oxaliplatin results in increased superoxide anion generation, in Cerebral Cortex, Astrocytes, Cells, Cultured (PMID 30254294)
- Plant Extracts inhibits the reaction [Oxaliplatin results in increased superoxide anion generation], in Cerebral Cortex, Astrocytes, Cells, Cultured (PMID 30254294)
- Lycopene inhibits the reaction [Oxaliplatin results in decreased superoxide dismutase activity], in Brain (PMID 32544411)
- naringin inhibits the reaction [Oxaliplatin results in decreased superoxide dismutase activity], in Kidney (PMID 38037725)
- naringin inhibits the reaction [Oxaliplatin results in decreased superoxide dismutase activity], in Liver (PMID 38037725)
- Oxaliplatin results in decreased superoxide dismutase activity, in Brain (PMID 32544411)
- Oxaliplatin results in decreased superoxide dismutase activity, in Kidney (PMID 38037725)
- Oxaliplatin results in decreased superoxide dismutase activity, in Liver (PMID 38037725)
- naringin inhibits the reaction [[Oxaliplatin affects urea metabolic process] which results in increased abundance of Urea], in Serum (PMID 38037725)
- Oxaliplatin affects urea metabolic process, in Serum (PMID 38037725)
- [Oxaliplatin affects urea metabolic process] which results in increased abundance of Urea, in Serum (PMID 38037725)
- [tetrahydropalmatine results in decreased xenobiotic transport] which results in decreased import of Oxaliplatin, in Ganglia, Spinal, Neurons, Cells, Cultured (PMID 34252480)
- [tetrahydropalmatine results in decreased xenobiotic transport] which results in decreased import of Oxaliplatin, in Ganglia, Spinal, Neurons, Cells, Cultured, Mitochondria (PMID 34252480)
- [tetrahydropalmatine results in decreased xenobiotic transport] which results in decreased import of Oxaliplatin, in Ganglia, Spinal, Neurons (PMID 34252480)
